Slitrk6 (MGI:MGI:2443198)
GO-CAM causal activity model. Organism: Mus musculus.

Annotated activities:
- Slitrk6 has no recorded molecular function [GO_REF:0000015]
- Slitrk6 acts causally upstream of or within innervation [PMID 19936227]
- Slitrk6 acts causally upstream of or within auditory behavior [PMID 21298075]
- Slitrk6 acts causally upstream of or within lens development in camera-type eye [PMID 23543054]
- Slitrk6 acts causally upstream of or within camera-type eye development [PMID 23543054]
- Slitrk6 acts causally upstream of or within linear vestibuloocular reflex [PMID 21298075]
- Slitrk6 acts causally upstream of or within inner ear morphogenesis [PMID 19936227]
- Slitrk6 acts causally upstream of or within neuron projection morphogenesis (occurs in cochlear ganglion) [PMID 19936227]
- Slitrk6 acts causally upstream of or within vestibulocochlear nerve development [PMID 19936227]
- Slitrk6 acts causally upstream of or within axonogenesis [PMID 14550773]
- Slitrk6 acts causally upstream of or within synapse assembly [PMID 23543054]
- Slitrk6 acts causally upstream of or within visual perception [PMID 23543054]
- Slitrk6 acts causally upstream of or within multicellular organism growth [PMID 21298075]
- Slitrk6 acts causally upstream of or within auditory receptor cell morphogenesis (results in morphogenesis of auditory hair cell) [PMID 19936227]
- Slitrk6 acts causally upstream of or within vestibular reflex [PMID 19936227]
- Slitrk6 acts causally upstream of or within adult locomotory behavior [PMID 21298075]
- Slitrk6 acts causally upstream of or within cochlea development (results in development of cochlea) [PMID 19936227]
- Slitrk6 acts causally upstream of or within startle response [PMID 21298075]
Other statements:
- Slitrk6 (located in cell periphery (part of inner ear; part of epithelial cell)) [PMID 19936227]
- Slitrk6 (located in cell surface) [PMID 23543054]
- Slitrk6 (located in membrane) [PMID 14550773]